MAPK11 (mitogen-activated protein kinase 11)
Homo sapiens, PhosphoSitePlus regulatory sites

Protein type: EC 2.7.11.24; KINASE; Kinase, protein; Protein kinase, CMGC; Protein kinase, Ser/Thr (non-receptor)
UniProt: Q15759

Modified sites with a known effect (3):
- T180 phosphorylation: RQADEEMtGYVATRW | domain Pkinase | function: enzymatic activity, induced | PMID 26976637
- T241 phosphorylation: RIMEVVGtPSPEVLA | domain Pkinase | process: cell differentiation, induced | PMID 26976637
- S261 phosphorylation: HARTYIQsLPPMPQK | domain Pkinase | function: enzymatic activity, inhibited | PMID 26976637
